Ligand: upidosin
Type: synthetic organic

Targets:
- α1A-adrenoceptor [ADRA1A] (antagonist; pKi 9.6; human; PMID 9249248)
- α1B-adrenoceptor [ADRA1B] (antagonist; pKi 7.8; human; PMID 9249248)
- α1D-adrenoceptor [ADRA1D] (antagonist; pKi 7.8; human; PMID 9249248)